# ribosome hibernation promoting factor
KEGG ortholog K05808
Symbol: hpf

## Functional classification
- KEGG Orthology (KO) > Brite Hierarchies > Protein families: genetic information processing > Ribosome biogenesis
- Ribosome biogenesis > Prokaryotic type > Other maturation factors

## Genes in model organisms
- Escherichia coli K-12 MG1655: hpf
- Bacillus subtilis subsp. subtilis 168: yvyD
- Pseudomonas aeruginosa PAO1: PA4463

## Cross-references
- COG: COG1544
- GO: 0043024

## References
- Ueta M et al. Ribosome binding proteins YhbH and YfiA have opposite functions during 100S formation in the stationary phase of Escherichia coli. Genes Cells 10:1103-12 (2005) doi:10.1111/j.1365-2443.2005.00903.x
- Tagami K et al. Expression of a small (p)ppGpp synthetase, YwaC, in the (p)ppGpp(0) mutant of Bacillus subtilis triggers YvyD-dependent dimerization of ribosome. Microbiologyopen 1:115-34 (2012) doi:10.1002/mbo3.16
